MRPL32: pathway-derived functional interactions
Reactome functional interaction network. Organism: Homo sapiens.

- MRPL32 is acted on by [catalysis, same complex, shared input] AURKAIP1, CHCHD1, DAP3, ERAL1, KGD4, MRPS10, MRPS11, MRPS12, MRPS14, MRPS15, MRPS16, MRPS17, MRPS18A, MRPS18B, MRPS18C, MRPS2, MRPS21, MRPS22, MRPS23, MRPS24, MRPS25, MRPS26, MRPS27, MRPS28, MRPS30, MRPS31, MRPS33, MRPS34, MRPS35, MRPS5, MRPS6, MRPS7, MRPS9, PTCD3.
- MRPL32 is acted on by [catalysis, shared input] MTIF2, MTIF3.
- MRPL32 is functionally linked, without direction, to [same complex, shared input] AFG3L2, GFM1, GFM2, LONP1, MRPL58, MRRF, MTRF1L, TUFM.
- MRPL32 is functionally linked, without direction, to [same complex] GADD45GIP1, MRPL1, MRPL10, MRPL11, MRPL12, MRPL13, MRPL14, MRPL15, MRPL16, MRPL17, MRPL18, MRPL19, MRPL2, MRPL20, MRPL21, MRPL22, MRPL23, MRPL24, MRPL27, MRPL28, MRPL3, MRPL30, MRPL33, MRPL34, MRPL35, MRPL36, MRPL37, MRPL38, MRPL39, MRPL4, MRPL40, MRPL41, MRPL42, MRPL43, MRPL44, MRPL45, MRPL46, MRPL47, MRPL48, MRPL49, MRPL50, MRPL51, MRPL52, MRPL53, MRPL54, MRPL55, MRPL57, MRPL9, OXA1L.